Pathway: fatty acid biosynthesis
Organism: Bacillus thuringiensis subsp. konkukian (strain 97-27)

Class: Lipid metabolism

Member: Acyl carrier protein, gene acpP (BT9727_3591), UniProt Q6HEW5
  Location: Cytoplasm
  Function: Carrier of the growing fatty acid chain in fatty acid biosynthesis.
  Evidence for the pathway: by sequence model
